rcan1a (ZFIN:ZDB-GENE-040801-135)
Organism: Danio rerio
Type: Gene Ontology causal activity model

Annotated activities:
- rcan1a acts causally upstream of or within sprouting angiogenesis [PMID 28271280]